EC 1.1.1.435: L-fucose dehydrogenase (BRENDA)
Reaction: beta-L-fucopyranose + NADP+ = L-fucono-1,5-lactone + NADPH + H+
Class: Oxidoreductases > Acting on the CH-OH group of donors > With NAD+ or NADP+ as acceptor
Synonyms: BmulJ_04919

Protein in Burkholderia multivorans: BMULJ_04919 (A0A0H3KNE7) [Hobbs 2013]
Natural substrates and products in Burkholderia multivorans: beta-L-fucopyranose + NADP+ -> L-fucono-1,5-lactone + NADPH + H+ [Hobbs 2013]
Substrates and products in Burkholderia multivorans: 4-deoxy-L-fucose + NADP+ -> 4-deoxy-L-fucono-1,5-lactone + NADPH + H+ [Hobbs 2013]; beta-L-fucose + NAD+ -> L-fucono-1,5-lactone + NADH + H+ (the enzyme has preference for NADP+ over NAD+) [Hobbs 2013]; beta-L-fucose + NADP+ -> L-fucono-1,5-lactone + NADPH + H+ (beta-L-fucose is the best substrate. The enzyme has preference for NADP+ over NAD+) [Hobbs 2013]; D-arabinose + NADP+ -> D-arabinono-1,5-lactone + NADPH + H+ [Hobbs 2013]; L-galactose + NADP+ -> L-galactono-1,5-lactone + NADPH + H+ [Hobbs 2013]
Cofactors in Burkholderia multivorans: NADP+ (the enzyme has preference for NADP+ over NAD+) [Hobbs 2013]
KM in Burkholderia multivorans: 0.004 mM for NADP+ (with beta-L-fucose as cosubstrate, at pH 8.0 and 30°C) [Hobbs 2013]; 0.0062 mM for beta-L-fucose (with NADP+ as cosubstrate, at pH 8.0 and 30°C) [Hobbs 2013]; 0.028 mM for NAD+ (with beta-L-fucose as cosubstrate, at pH 8.0 and 30°C) [Hobbs 2013]; 0.094 mM for D-arabinose (with NADP+ as cosubstrate, at pH 8.0 and 30°C) [Hobbs 2013]; 0.285 mM for L-galactose (with NADP+ as cosubstrate, at pH 8.0 and 30°C) [Hobbs 2013]; 0.786 mM for 4-deoxy-L-fucose (with NADP+ as cosubstrate, at pH 8.0 and 30°C) [Hobbs 2013]
kcat in Burkholderia multivorans: 5 s-1 for NAD+ (with beta-L-fucose as cosubstrate, at pH 8.0 and 30°C) [Hobbs 2013]; 10 s-1 for beta-L-fucose (with NADP+ as cosubstrate, at pH 8.0 and 30°C) [Hobbs 2013]; 11 s-1 for L-galactose (with NADP+ as cosubstrate, at pH 8.0 and 30°C) [Hobbs 2013]; 11 s-1 for NADP+ (with beta-L-fucose as cosubstrate, at pH 8.0 and 30°C) [Hobbs 2013]; 21 s-1 for D-arabinose (with NADP+ as cosubstrate, at pH 8.0 and 30°C) [Hobbs 2013]; 26 s-1 for 4-deoxy-L-fucose (with NADP+ as cosubstrate, at pH 8.0 and 30°C) [Hobbs 2013]
kcat/KM in Burkholderia multivorans: 37 mM-1 s-1 for L-galactose (with NADP+ as cosubstrate, at pH 8.0 and 30°C) [Hobbs 2013]; 40 mM-1 s-1 for 4-deoxy-L-fucose (with NADP+ as cosubstrate, at pH 8.0 and 30°C) [Hobbs 2013]; 230 mM-1 s-1 for D-arabinose (with NADP+ as cosubstrate, at pH 8.0 and 30°C) [Hobbs 2013]; 530 mM-1 s-1 for NAD+ (with beta-L-fucose as cosubstrate, at pH 8.0 and 30°C) [Hobbs 2013]; 1500 mM-1 s-1 for beta-L-fucose (with NADP+ as cosubstrate, at pH 8.0 and 30°C) [Hobbs 2013]; 3000 mM-1 s-1 for NADP+ (with beta-L-fucose as cosubstrate, at pH 8.0 and 30°C) [Hobbs 2013]
Subunits in Burkholderia multivorans: homotetramer (x-ray crystallography) [Hobbs 2013]
Crystal structure in Burkholderia multivorans: hanging drop vapor diffusion method, using 0.2 M calcium acetate, 10% (w/v) PEG 8000, 0.1 M HEPES pH 7.5 for the unliganded enzyme, or 0.2 M MgCl2, 20% (w/v) PEG8000, 0.1 M Tris pH 8.5 for enzyme in complex with NADP+ and L-fucose [Hobbs 2013]
Cloning in Burkholderia multivorans: expressed in Escherichia coli BL21(DE3) cells [Hobbs 2013]
Purification in Burkholderia multivorans: ammonium sulfate precipitation, Superdex 200 gel filtration, and ResourceQ column chromatography [Hobbs 2013]
Names used in Burkholderia multivorans: BmulJ_04919 [Hobbs 2013]

Protein in Burkholderia multivorans ATCC 17616: BMULJ_04919 (A0A0H3KNE7) [Hobbs 2013]
Natural substrates and products in Burkholderia multivorans ATCC 17616: beta-L-fucopyranose + NADP+ -> L-fucono-1,5-lactone + NADPH + H+ [Hobbs 2013]
Substrates and products in Burkholderia multivorans ATCC 17616: 4-deoxy-L-fucose + NADP+ -> 4-deoxy-L-fucono-1,5-lactone + NADPH + H+ [Hobbs 2013]; beta-L-fucose + NAD+ -> L-fucono-1,5-lactone + NADH + H+ (the enzyme has preference for NADP+ over NAD+) [Hobbs 2013]; beta-L-fucose + NADP+ -> L-fucono-1,5-lactone + NADPH + H+ (beta-L-fucose is the best substrate. The enzyme has preference for NADP+ over NAD+) [Hobbs 2013]; L-galactose + NADP+ -> L-galactono-1,5-lactone + NADPH + H+ [Hobbs 2013]

References:
[Hobbs 2013] Hobbs, M.E.; Vetting, M.; Williams, H.J.; Narindoshvili, T.; Kebodeaux, D.M.; Hillerich, B.; Seidel, R.D.; Almo, S.C.; Raushel, F.M. Discovery of an L-fucono-1,5-lactonase from cog3618 of the amidohydrolase superfamily (2013), Biochemistry, 52, 239-253.